Ligand: KRTAP4-12
Organism: Homo sapiens
Protein name: Keratin-associated protein 4-12

Receptors in cell-cell communication lists:
CATSPER1 (Cation channel sperm-associated protein 1): listed by Cellinker (via LIANA), LRdb, OmniPath ligrecextra, Ramilowski 2015, iTALK; literature supported; PMID 16189514, 25416956, 32296183, 16713569
CLDN2 (Claudin-2): listed by Cellinker (via LIANA), LRdb, OmniPath ligrecextra, Ramilowski 2015, iTALK; literature supported; PMID 16189514, 16713569
CNTFR (Ciliary neurotrophic factor receptor subunit alpha): listed by Cellinker (via LIANA), LRdb, OmniPath ligrecextra, Ramilowski 2015, iTALK; literature supported; PMID 16189514, 16713569
LINGO1 (Leucine-rich repeat and immunoglobulin-like domain-containing nogo receptor-interacting protein 1): listed by Cellinker (via LIANA), LRdb, OmniPath ligrecextra, Ramilowski 2015, iTALK; literature supported; PMID 16189514, 16713569
PDGFRB (Platelet-derived growth factor receptor beta): listed by Cellinker (via LIANA), LRdb, OmniPath ligrecextra, Ramilowski 2015, iTALK; literature supported; PMID 16189514, 16713569
PLSCR4 (Phospholipid scramblase 4): listed by Cellinker (via LIANA), LRdb, OmniPath ligrecextra, Ramilowski 2015, iTALK; literature supported; PMID 16189514, 16713569
AQP1 (Aquaporin-1): listed by LRdb, OmniPath ligrecextra, Ramilowski 2015, iTALK; literature supported; PMID 16189514, 16713569
DLK2 (Protein delta homolog 2): listed by OmniPath ligrecextra, iTALK; PMID 16189514, 16713569